S-adenosylmethioninamine biosynthesis in Caldicellulosiruptor saccharolyticus (strain ATCC 43494 / DSM 8903 / Tp8T 6331)

Class: Amine and polyamine biosynthesis

Sub-pathway: S-adenosylmethioninamine from S-adenosyl-L-methionine
Step 1 of 1: S-adenosylmethionine decarboxylase proenzyme, gene speH (Csac_1308), UniProt A4XJ25, EC 4.1.1.50
  S-adenosyl-L-methionine + H(+) = S-adenosyl 3-(methylsulfanyl)propylamine + CO2 [RHEA:15981]
  Cofactors: pyruvate
  Evidence for the pathway: by sequence model
